Organism: Salmonella heidelberg (strain SL476)

Sub-pathway: D-xylulose 5-phosphate from L-arabinose (bacterial route)
Step 1 of 3: L-arabinose isomerase, gene araA (SeHA_C0108), UniProt B4TJ59, EC 5.3.1.4
  beta-L-arabinopyranose = L-ribulose [RHEA:14821]
  Cofactors: Mn(2+)
  Function: Catalyzes the conversion of L-arabinose to L-ribulose.
  Evidence for the pathway: by sequence model
Step 2 of 3: Ribulokinase, gene araB (SeHA_C0109), UniProt B4TJ60, EC 2.7.1.16
  D-ribulose + ATP = D-ribulose 5-phosphate + ADP + H(+) [RHEA:17601]
  L-ribulose + ATP = L-ribulose 5-phosphate + ADP + H(+) [RHEA:22072]
  Evidence for the pathway: by sequence model

Pathway: L-arabinose degradation via L-ribulose (carbohydrate degradation) in Salmonella heidelberg (strain SL476).
